MNXR203623: reaction in the MetaNetX namespace

Reaction: S-adenosyl-L-homocysteine + okaramine B + H(+) = S-adenosyl-L-methionine + 3-desmethyl okaramine B
Mass and charge balanced.

The same reaction in each source database:
- Rhea 82715: 3-desmethyl okaramine B + S-adenosyl-L-methionine = okaramine B + S-adenosyl-L-homocysteine + H(+)
